Possible adverse effects of obesity on osteoblasts
Molecular Mechanisms of Obesity-Induced Osteoporosis and Muscle Atrophy. Bipradas Roy, et al. Front Physiol. 2016;7:439. PMC5040721, F2

Possible adverse effects of obesity on osteoblasts. (a) Anabolic pathways: Binding of BMP with BMPR induces SMAD dependent and SMAD independent pathways and ultimately transcribes the genes required for osteoblast formation. In the case of SMAD dependent signaling, activation of SMAD1/5/8 recruits SMAD4 to form a SMADs complex, which in turn transcribes particular gene/genes. SMAD 1/5/8 also activates specific genes via Osterix (Osx) mediated signaling. In case of SMAD independent signaling, activated BMPR induces the transcription factor runt-related transcription factor 2 (RUNX2) and activator protein 1 (AP1) to be activated through P38MAPK/JNK/ERK signaling pathway. Obesity inhibits BMP signaling by upregulating the expression of some BMP inhibitors like MGP, Noggin, SOST, and Gremlin. TGF-β/Activin may activate several receptor subtypes including ACVRIIA, ACVRIIB, ACVRIB, and ACVRIC. Like BMP signaling, Activin also signals through SMAD dependent and SMAD independent pathways, but the main difference is that Activin induces SMAD2/3 and then recruits SMAD4 to form a SMADs complex. Obesity decreases Activin signaling via upregulating the expression of follistatin-like 1 (FSTL1), a potential inhibitor of Activin signaling. Binding of canonical with Frizzled/Lipoprotein receptor-related proteins (FZD/LRPs) complex activates vessel dilator (VDL), which in turns prevents β-catenin (β-cat) degradation as well as subsequent translocation of β-cat into the nucleus to activate T cell factor/lymphoid enhancer factor (TCF/LEF) by sequestering Glycogen synthase kinase 3 β (GSK3β). Binding of non-canonical Wnt with FZD triggers three different signaling pathways: (1) FZD recruits LRP and disheveled associated activator of morphogenesis 1 (DAAM1) to form a complex, which in turns activates the gene via RHO/ROCK/NFATC1 signaling pathway; (2) VDL forms a complex with Rac to activate RUNX2 via c-Jun NH2-terminal kinase (JNK) activation; and (3) Activated FZD induces the activation of G protein, which in turn activates Phospholipase C (PLC) to generate inositol-1,4,5-trisphosphate (IP3) to increase the cytosolic Ca2+ concentration and these Ca2+ act as negative regulators of peroxisome proliferator activated receptor γ (PPAR-γ). Obesity decreases Wnt signaling by upregulating the expression of Wnt inhibitors like SOST and Dickkopf Wnt Signaling Pathway Inhibitor 1 (DKK1). Upon activation of IGF-1 receptor (IGF-1R) by I/IGF-1 transcribes the corresponding genes through PI3K/AKT signaling and MAPK signaling pathways. Activated protein kinase B (AKT) also inhibits Forkhead box O1 (FOXO1) and GSK3β resulting in decreased expression of negative regulatory elements. Obesity-induced insulin resistance (IR) decreases I/IGF signaling. (b) Catabolic pathways: Decreased level of 5-HT from the brain suppresses bone formation by facilitating the activation of β2 adrenergic receptor (Adrβ2), which transcribes Cyclin D1 (CycD1) inhibitory factor through PKA/ATF4 signaling pathway. Adrβ2 also upregulates the expression of receptor activator of nuclear factor kappa-β ligand (RANKL) through an unknown pathway. Obesity is inversely related to brain 5-HT2CR expression. PTH signaling has both positive and negative impacts on osteoblast development. Activated parathyroid hormone 1 receptor (PTH1R) induces the activation of G protein, which in turn activates positive regulatory elements via cAMP/PKA/CREB signaling pathway although cAMP response element binding protein (CREB) requires the recruitment of FOXO1 to be activated. PTH1R also inhibits Activin/TGF-β signaling by inhibiting the Activin receptor (ACVR). Obesity causes the elevation of PTH via decreasing vitamin D synthesis. Duodenal 5-HT decreases PTH signaling by inhibiting protein kinase A (PKA) as well as preventing the recruitment of FOXO1 with CREB resulting in decreased osteoblastogenesis. Obesity upregulates duodenal 5-HT expression. GC binds with the glucocorticoid receptor (GR) to form the GC-GR activation complex, which induces osteoblast apoptosis through GSK3β/P38signaling, generation of reactive oxygen species (ROS) by endoplasmic reticulum (ER) stress and via activation of caspase 3/9 (Csp3/9). In addition, GSK3β inhibits β-cat activity and ROS inhibits Nuclear factor-like 2 (Nrf2), a positive regulator of osteoblast. Sometimes GC activates the positive regulatory elements too. Excess GC uptake is associated with obesity. IL-6 induced JAK/STAT3 signaling has both positive and negative effects on osteoblast. In addition, IL-6 exerts its negative role via SHP2/PI3K/AKT signaling and via SHP2/MEK2/ERK signaling pathways. Obesity induces IL-6 upregulation through increased generation of Ang II, AGE and leptin. TNF-α activated TNF receptor (TNFR) activates nuclear factor-κB (NF-κB), which has both negative and positive roles in osteoblastogenesis. Obesity is responsible for increased synthesis of TNF-α.

Candidate Homo sapiens genes, from OCR of the figure and alias matching: SOST, MGP, PTH, GC, IL6, FSTL1, SHE, IL6R, RHO, GRB2, GSK3B, STAT3, CSP3, MTOR, FOXO1, ATF4, RUNX2
